MNXR119459: reaction in the MetaNetX namespace

Reaction: an S-alkyl-L-cysteine = 2-aminoprop-2-enoate + an alkyl thiol
Not balanced or not checked.
Compounds:
- an S-alkyl-L-cysteine (MNXM726956; metacycM:S-Alkyl-L-Cysteines), C3H6NO2S*, charge 0, SMILES [*]SC[C@H]([NH3+])C(=O)[O-]
- 2-aminoprop-2-enoate (MNXM734499; chebi:76565), C3H5NO2, charge 0, SMILES C=C([NH3+])C(=O)[O-]
- an alkyl thiol (MNXM96537; chebi:47908), H4S*, charge 0, SMILES [H]S[*]([H])([H])[H]

The same reaction in each source database:
- MetaCyc RXN-15577: an S-alkyl-L-cysteine => an alkyl-thiol + 2-aminoprop-2-enoate
